Target: HNRNPUL1
Organism: Homo sapiens
Identifier: Q9BUJ2
Protein name: Heterogeneous nuclear ribonucleoprotein U-like protein 1

Regulation collected from pathway and interaction resources:
- Signalling regulators without a cited paper, each acts on HNRNPUL1: CDK2 [HPRD, PhosphoSite, iPTMnet, phosphoELM]
- Signalling regulators without a cited paper, each activates HNRNPUL1: MAPK9 [PhosphoNetworks, Wang]
- AR (Androgen receptor) regulates transcription of HNRNPUL1 [HTRIdb; PMID 20610535]
- E2F4 (Transcription factor E2F4) regulates transcription of HNRNPUL1 [ENCODE-proximal, HTRIdb, PAZAR, ReMap, DoRothEA confidence B; PMID 17531812]
- FOXP3 (Forkhead box protein P3) regulates transcription of HNRNPUL1 [HTRIdb; PMID 20554955]
- HIF1A (Hypoxia-inducible factor 1-alpha) regulates transcription of HNRNPUL1 [HTRIdb; PMID 19828020]
- TP53 (Cellular tumor antigen p53) induces transcription of HNRNPUL1 [ARACNe-GTEx, DoRothEA-A, HTRI, HTRIdb, PAZAR, ReMap, DoRothEA confidence A; PMID 16980608]
- Phosphorylation at Ser716 by CDK2 [HPRD, PhosphoSite, phosphoELM]
- Phosphorylation at Ser718 by CDK2 [HPRD, PhosphoSite, phosphoELM]
- Binding partners, no direction known: BRD7 [HPRD, InnateDB, IntAct, Lit-BM-17, SPIKE; PMID 12489984]; CRMP1 [HPRD, SPIKE; PMID 16169070]; DZIP3 [HuRI, IntAct; PMID 25416956, 29892012, 32296183]; ERG28 [HPRD, SPIKE; PMID 16169070]; MARS1 [HPRD, SPIKE; PMID 16169070]; MED31 [HPRD, SPIKE; PMID 16169070]; NXF1 [HPRD, SPIKE; PMID 10668806]; PRMT2 [HINT, HPRD, Lit-BM-17, SPIKE; PMID 11513728, 35914814, 16189514]; PRPF40A [HPRD, Lit-BM-17, SPIKE; PMID 15231748, 16169070, 16713569]; WWP2 [HuRI, IntAct; PMID 21516116, 25416956, 29892012, 31515488, 32296183]

Intercellular roles and location: intracellular